Reaction: 1,2-Diacyl-sn-glycerol(18:2(9Z,12Z)/20:5(5Z,8Z,11Z,14Z,17Z)) (MNXM1091559) + Phosphatidylethanolamine(18:1(9Z)/20:4(5Z,8Z,11Z,14Z)) (MNXM1093882) = Triacylglycerol (18:2(9Z,12Z)/20:5(5Z,8Z,11Z,14Z,17Z)/20:4(5Z,8Z,11Z,14Z)) (MNXM1094225) + 1-Oleoylglycerophosphoethanolamine (Delta 9) (MNXM9584)
Not balanced or not checked.

The same reaction in each source database:
- BiGG: 1-Acyl-sn-glycero-3-phosphoethanolamine (n-C18:1) + Triacylglycerol (18:2(9Z,12Z)/20:5(5Z,8Z,11Z,14Z,17Z)/20:4(5Z,8Z,11Z,14Z)) = 1,2-Diacyl-sn-glycerol(18:2(9Z,12Z)/20:5(5Z,8Z,11Z,14Z,17Z)) + Phosphatidylethanolamine(18:1(9Z)/20:4(5Z,8Z,11Z,14Z))

Names: Phospholipid: diacylglycerol acyltransferase (18:2(9Z,12Z)/20:5(5Z,8Z,11Z,14Z,17Z)/20:4(5Z,8Z,11Z,14Z))

Source identifiers: BiGG PLDAGAT_LNA_EPA_ARA_PE_14_c
MetaNetX MNXR161528
